Regulator: Thrombin
Type: small molecule
Organism: Homo sapiens
Identifier: CHEBI:9574

Targets:
1. Thrombin (small molecule) up-regulates the activity of F2RL2 by chemical activation. PMID 31160049
2. Thrombin (small molecule) up-regulates the activity of F2RL3 by chemical activation. PMID 31160049